Regulon: PdxR regulon
Species: Bacillus clausii KSM-K16
Database: RegPrecise 3
Biological process: Pyridoxine biosynthesis
Effector: Pyridoxal-5-phosphate
Regulator family: GntR/MocR
Regulator locus tag: ABC0450
Regulog: PdxR - Bacillales
Regulator type: Transcription factor
Size: 2 genes in 1 operons
Method: comparative genomics reconstruction; positions are relative to the first gene's start codon

Regulated operons:
Operon pdxS-pdxT
  Site: TCTGACCT-(16)-ACTGACAC-(8)-TGGTCAGT at -104 (score 11.6)
  pdxS (ABC0451): Pyridoxine biosynthesis glutamine amidotransferase, synthase subunit (EC 2.4.2.-)
  pdxT (ABC0452): Pyridoxine biosynthesis glutamine amidotransferase, glutaminase subunit (EC 2.4.2.-)
